Smallbone2013 - Yeast metabolic model with modular rate law, merged with Pritchard 2002 (BioModels BIOMD0000000473): Tyrosine metabolism
Organism: Saccharomyces cerevisiae S288C
1 reaction.
The model assigns no subsystems; reactions are grouped by the KEGG pathway of their KEGG reaction, so a group may be only a fragment of its pathway.

- 3-(4-hydroxyphenyl)pyruvate + L-glutamate <=> 2-oxoglutarate + L-tyrosine in the cell. tyrosine transaminase, no gene assigned.